Pathway figure: LONP1 in reproductive diseases, musculoskeletal diseases, and cancer
Paper: Role of LONP1 in human diseases: molecular mechanisms and therapeutic potential. Mingkang Li, et al. Cell Mol Biol Lett. 2026;31(NA). PMC12947462, F7
Possible Homo sapiens genes, matched automatically to the figure's text: LONP1, CYP11A1, FGF21, AIFM1, KEAP1, PINK1, GPX4, POLG, TFAM, MMP2, MMP9

Caption: The role of LONP1 in reproductive diseases, musculoskeletal diseases, and cancer. A Reproductive diseases: Artemisinin ameliorates PCOS by enhancing the LONP1–CYP11A1 interaction. Additionally, downregulation of LONP1 triggers nuclear translocation of AIFM1, leading to oocyte death. B Musculoskeletal diseases: Under muscle disuse conditions, downregulation of LONP1 triggers the UPRmt and FGF21 secretion, leading to bone loss. Resveratrol antioxidant therapy suppresses LONP1 knockout-induced ROS production and MAPK pathway activation to alleviate chondrocyte death. Furthermore, ASIC1a promotes LONP1 expression, ultimately resulting in chondrocyte death. C Cancer: LONP1 triggers an increase in ROS, which subsequently activates the MAPK and Ras/ERK signaling pathways to promote NSCLC cell proliferation, while LONP1 inhibits caspase-3-mediated apoptosis. Obtusilactone A and sesamin effectively inhibit NSCLC cell proliferation by inhibiting the protease activity of LONP1. H. pylori promotes gastric cancer cell proliferation by regulating the HIF-1 α/LONP1 axis. HBx enhances the UPRmt by upregulating LONP1 in mitochondria, while downregulating LONP1 in cytoplasm to activate the PINK1/Parkin axis. The dual pathways synergistically induce mitochondrial autophagy, ultimately promoting HCC cell proliferation. Furthermore, LONP1 induces mitochondrial autophagy by increasing the LC3-II/I ratio and PINK1/Parkin content, thereby promoting cervical cancer cell proliferation. LONP1 promotes ferroptosis in pancreatic cancer cells by inhibiting the Nrf2/Keap1/GPX4 axis. Additionally, LONP1 promotes the proliferation of pancreatic cancer cells by regulating the JNK/MMP axis. In terms of treatment, LMPt can inhibit the proliferation of pancreatic cancer cells by enhancing the combination of LONP1 with POLG and TFAM, degrading POLG and TFAM, and thus blocking POLG- and TFAM-mediated mtDNA replication. LONP1, Lon protease 1; PCOS, polycystic ovary syndrome; CYP11A1, cytochrome P450 family 11 subfamily A member 1; AIFM1, apoptosis inducing factor mitochondria associated 1; FGF, fibroblast growth factor; UPRmt, mitochondrial unfolded protein response; ROS, reactive oxygen species; MAPK, mitogen activated protein kinase; ASIC1a, acid-sensing ion channel 1a; ERK, extracellular signal-regulated protein kinase; NSCLC, non-small cell lung cancer; HIF, hypoxia-inducible factor; HBx, HBV X protein; PINK1, PTEN-induced putative kinase 1; Nrf2, nuclear factor erythroid 2-related factor 2; GPX4, glutathione peroxidase 4; JNK, c-Jun N-terminal kinase; MMP, matrix metalloproteinase; LMPt, miriplatin-loaded liposomes; POLG, polymerase gamma; TFAM, mitochondrial transcription factor A
